Apolipoprotein E and its receptors in Alzheimer’s disease: pathways, pathogenesis and therapy
Apolipoprotein E and its receptors in Alzheimer’s disease: pathways, pathogenesis and therapy. Guojun Bu. Nat Rev Neurosci. ;10(5):333-344. PMC2908393, F3

Newly synthesized APP traffics through the secretory pathway to the plasma membrane, where it is primarily cleaved by the α-secretase in the non-amyloidogenic pathway, producing a minimally toxic peptide P3. When APP is internalized through the clathrin-mediated pathway, it is delivered to endosomes, where it is cleaved first by the β-secretase (BACE1), and then by the γ-secretase to generate highly toxic Aβ. Although most Aβ peptides are secreted to extracellular space, some Aβ peptides may aggregate in the late endosomes/lysosomes contributing to intraneuronal Aβ accumulation. The fast endocytosis of LRP1 enhances APP endocytosis and processing to Aβ, whereas the slow endocytosis of LRP1B and apoER2 contributes to retaining APP at the cell surface and promotes non-amyloidogenic processing. SorLA/LR11 likely shuttles APP to the Golgi compartments and reduces its processing by β-secretase in the early endosomes, thus decreasing Aβ production. ApoE4 promotes APP amyloidogenic processing in a manner that depends on LRP1 function. APP’s intracellular domain (AICD), a product of both non-amyloidgenic and amyloidgenic processing, interacts with FE65 and Tip60, and regulates gene transcription in the nucleus.

Possible Homo sapiens genes, matched automatically to the figure's text: LRP1, LRP1B, BACE1
